MNXR108341: 2-quinolinecarboxylic acid:acceptor 4-oxidoreductase (hydroxylating)

Reaction: Reduced acceptor + kynurenate = quinaldate + Acceptor + H2O
Not balanced or not checked.
Compounds:
- Reduced acceptor (MNXM1102419; keggC:C00030)
- kynurenate (MNXM1113; chebi:58454), C10H6NO3, charge -1, SMILES O=C([O-])C1=NC2=C(C=CC=C2)C(O)=C1
- quinaldate (MNXM4797; chebi:19775), C10H6NO2, charge -1, SMILES O=C([O-])C1=NC2=C(C=CC=C2)C=C1
- Acceptor (MNXM8975; keggC:C00028)
- H2O (WATER; mnx:WATER), H2O, charge 0, SMILES [H]O[H]
EC numbers: 1.3.99.18 (quinaldate 4-oxidoreductase)

The same reaction in each source database:
- KEGG R03687 (2-quinolinecarboxylic acid:acceptor 4-oxidoreductase (hydroxylating)): 2-Quinolinecarboxylic acid + Acceptor + H2O <=> 4-Hydroxy-2-quinolinecarboxylic acid + Reduced acceptor
